PTPA: pathway-derived functional interactions
Reactome functional interaction network. Organism: Homo sapiens.

PTPA acts on [activation] MDM2.
PTPA is acted on by [expression control] ATF1, ETS1, NFKB1.
PTPA is functionally linked, without direction, to [same complex, shared input] CCNG1.
PTPA is functionally linked, without direction, to [same complex] PPP2CA.